4 reactions in ModelSEED biochemistry, ordered through shared intermediates.

1. S-Adenosyl-L-methionine + 16S-rRNA-guanine-1207 <=> S-Adenosyl-homocysteine + H+ + tRNA containing N1-methylguanine
  unnamed reaction, rxn45746; EC 2.1.1.228
2. S-Adenosyl-L-methionine + Pyruvate + tRNA containing N1-methylguanine <=> H2O + CO2 + L-Methionine + 5'-Deoxyadenosine + tRNAPhe-Containing-4-demethylwyosine-37
  unnamed reaction, rxn44895; EC 4.1.3.44
3. S-Adenosyl-L-methionine + tRNAPhe-Containing-4-demethylwyosine-37 <=> H+ + 5-Methylthioadenosine + yW-86
  unnamed reaction, rxn41369; EC 2.5.1.114
4. S-Adenosyl-L-methionine + yW-86 <=> S-Adenosyl-homocysteine + H+ + yW-72
  unnamed reaction, rxn46873; EC 2.1.1.282

Name of this MetaCyc pathway: 7-(3-amino-3-carboxypropyl)-wyosine biosynthesis
Classes: Nucleic Acid Processing; Macromolecule Modification
Contained in: wybutosine biosynthesis